Aklaviketone
KEGG compound C12423
Also called: Methyl (1R,2R)-2-ethyl-2,5,7-trihydroxy-4,6,11-trioxo-1,2,3,4,6,11-hexahydrotetracene-1-carboxylate

Properties:
- Formula: C22H18O8
- Exact mass: 410.1002
- Mol weight: 410.37

Reactions:
- Methyl aklanonate <=> Aklaviketone (R06681, EC 5.5.1.23)
- Aklaviketone + NADPH + H+ <=> Aklavinone + NADP+ (R06682, EC 1.1.1.362)

Pathways:
- Biosynthesis of type II polyketide products (map01057)
- Metabolic pathways (map01100)
- Biosynthesis of secondary metabolites (map01110)

Modules:
- Nogalavinone/aklavinone biosynthesis, deoxynogalonate/deoxyaklanonate => nogalavinone/aklavinone (M00781)

Cross-references:
- CAS: 116235-59-7
- PubChem: 582813
- KNApSAcK: C00017921
- NIKKAJI: J228.004C
